# 4-diphosphocytidyl-2-C-methylerythritol kinase (4-diphosphocytidyl-2-C-methyl-D-erythritol kinase, ispE, UniProt P62615)

Organism: Escherichia coli K-12
Cofactors: Magnesium
EC: 2.7.1.148
Copies in the complex: 2

## Function
Involved in ATP binding. Catalyzes the phosphorylation of the position 2 hydroxy group of 4-diphosphocytidyl-2C-methyl-D-erythritol. Phosphorylates isopentenyl phosphate at low rates. Also acts on isopentenol, and, much less efficiently, dimethylallyl alcohol. Dimethylallyl monophosphate does not serve as a substrate.

## Reactions catalysed
4-(cytidine 5'-diphospho)-2-C-methyl-D-erythritol + Adenosine triphosphate => Adenosine diphosphate + Hydrogen Ion + 2-phospho-4-(cytidine 5'-diphospho)-2-C-methyl-D-erythritol